TFEC: pathway-derived functional interactions
Reactome functional interaction network. Organism: Homo sapiens.

- TFEC is acted on by [expression control] CTCF, NANOG, POU5F1, RAD21.
- TFEC is functionally linked, without direction, to [same complex, shared input] MITF.